MNXR100343: Glycerol exchange

Reaction: glycerol [side 1] = glycerol [side 2]
Mass and charge balanced. Transport between compartments.
Compounds:
- glycerol (MNXM89612; chebi:17754), C3H8O3, charge 0, SMILES OCC(O)CO

The same reaction in each source database:
- BiGG EX_glyc_e (Glycerol exchange): Glycerol [model boundary] = Glycerol [extracellular]
- BiGG GLYCt (Glycerol transport via channel): Glycerol [extracellular] = Glycerol [cytosol]
- BiGG GLYCtc (Glyceroltransport): Glycerol [chloroplast] = Glycerol [cytosol]
- BiGG GLYCtex (Glycerol transport via diffusion (extracellular to periplasm)): Glycerol [periplasm] = Glycerol [extracellular]
- BiGG GLYCtg (Cytoplasm2glycosome,glyc): Glycerol [peroxisome] = Glycerol [cytosol]
- BiGG GLYCtm (Glycerol transport): Glycerol [mitochondrion] = Glycerol [cytosol]
- BiGG GLYCtpp (Glycerol transport via channel (periplasm)): Glycerol [periplasm] = Glycerol [cytosol]
- MetaCyc TRANS-RXN-131 (glycerol transport): glycerol [outside] <=> glycerol [inside]
- Rhea 29675: glycerol(in) = glycerol(out)
- ModelSEED rxn05581 (RXN0-1683.ce.maizeexp.GLYCEROL_GLYCEROL; glycerol transport; glycerol transport in/out via diffusion reversible; glycerol transport via channel; glycerol transport via diffusion; glycerol uptake facilitator; transport of glycerol (passive)): Glycerol [inside] = Glycerol [outside]
- ModelSEED rxn08654 (glycerol transport via diffusion (extracellular to periplasm); GLYCtex; glycerol transport; glycerol transport in/out via diffusion reversible; glycerol transport via channel; glycerol transport via diffusion; glycerol uptake facilitator; transport of glycerol (passive)): Glycerol [inside] = Glycerol [outside]
- ModelSEED rxn08658 (glycerol transport; TRANS-RXN-131.cp; glycerol transport in/out via diffusion reversible; glycerol transport via channel; glycerol transport via diffusion; glycerol uptake facilitator; transport of glycerol (passive)): Glycerol [inside] = Glycerol [outside]
- ModelSEED rxn32260 (TR_met860_c_v; glycerol transport; glycerol transport in/out via diffusion reversible; glycerol transport via channel; glycerol transport via diffusion; glycerol uptake facilitator; transport of glycerol (passive)): Glycerol [inside] = Glycerol [outside]
- ModelSEED rxn38745 (TRANS-RXNBWI-115506.cd.maizeexp.GLYCEROL_GLYCEROL; glycerol transport; glycerol transport in/out via diffusion reversible; glycerol transport via channel; glycerol transport via diffusion; glycerol uptake facilitator; transport of glycerol (passive)): Glycerol [inside] = Glycerol [outside]
- VMH GLYCTDle: Glycerol [extracellular] => Glycerol [cytosol]
- VMH GLYCt: Glycerol [cytosol] => Glycerol [extracellular]
- VMH GLYCtex: Glycerol [extracellular] => Glycerol [periplasm]
- VMH GLYCtm: Glycerol [cytosol] => Glycerol [mitochondrion]
- VMH GLYCtpp: Glycerol [cytosol] => Glycerol [periplasm]
